Rnf157: innate immunity interactions
Curated in InnateDB. Organism: Mus musculus.

Stat4 interacts with Rnf157 (transcriptional regulation; Rnf157 dna). chromatin immunoprecipitation array, T cell, PMID 19710469